ModelSEED model template for microbial. Each reaction is followed by the functional roles that bring it into a model.

O2 + 4 Cytochrome c2+ <=> 2 H2O + 4 Cytochrome c3+ (rxn00058; conditional)
  requires: cb-type cytochrome c oxidase subunit IV [EC:1.9.3.1] OR Alternative cytochrome c oxidase polypeptide CoxN (EC 1.9.3.1) OR Cytochrome c oxidase polypeptide II (EC 1.9.3.1) OR Cytochrome c oxidase polypeptide Vb, mitochondrial precursor (EC 1.9.3.1) OR Cytochrome c oxidase polypeptide Va, mitochondrial precursor (EC 1.9.3.1) OR Cytochrome c oxidase subunit CcoP (EC 1.9.3.1) OR Alternative cytochrome c oxidase polypeptide CoxO (EC 1.9.3.1) OR Alternative cytochrome c oxidase polypeptide CoxM (EC 1.9.3.1) OR Cytochrome c oxidase, subunit IV (EC 1.9.3.1) OR Cytochrome c oxidase polypeptide I (EC 1.9.3.1) OR Cytochrome c oxidase subunit 2a (EC 1.9.3.1) OR Cytochrome c oxidase polypeptide VIa-liver, mitochondrial precursor (EC 1.9.3.1) OR Alternative cytochrome c oxidase polypeptide CoxP (EC 1.9.3.1) OR Cytochrome c oxidase polypeptide IV(EC 1.9.3.1) OR Cytochrome c oxidase polypeptide IIA (EC 1.9.3.1) OR Cytochrome c oxidase subunit CcoQ (EC 1.9.3.1) OR Cytochrome c oxidase polypeptide VIIc, mitochondrial precursor (EC 1.9.3.1) OR Cytochrome c oxidase subunit CcoO (EC 1.9.3.1) OR Cytochrome c oxidase subunit CcoN (EC 1.9.3.1) OR Cytochrome c oxidase polypeptide III (EC 1.9.3.1) OR cytochrome-c oxidase (EC 1.9.3.1)
Citrate <=> Isocitrate (rxn00973; conditional)
  requires: Aconitate hydratase small subunit (EC 4.2.1.3) AND Aconitate hydratase 2 (EC 4.2.1.3) AND 2-methylisocitrate dehydratase (EC 4.2.1.99) AND Aconitate hydratase (EC 4.2.1.3) AND Aconitate hydratase large subunit (EC 4.2.1.3)
NADP + H+ + Reducedferredoxin <=> NADPH + Oxidizedferredoxin (rxn05937; conditional)
  requires: Ferredoxin--NADP(+) reductase (EC 1.18.1.2) OR Ferredoxin--NADP(+) reductase, actinobacterial (eukaryote-like) type (EC 1.18.1.2)
NADP + Protein dithiol <=> NADPH + H+ + Protein disulfide (rxn06526; conditional)
  requires: Cytochrome c-type biogenesis protein DsbD, protein-disulfide reductase (EC 1.8.1.8)
NADH + H+ + d-biotin d-sulfoxide <=> H2O + NAD + BIOT (rxn08178; conditional)
  requires: Biotin sulfoxide reductase (EC 1.-.-.-)
NADPH + H+ + Ubiquinone-8 => NADP + Ubiquinol-8 (rxn08977; conditional)
  requires: NAD(P)H-quinone oxidoreductase chain K (EC 1.6.5.2) AND NAD(P)H-quinone oxidoreductase subunit 3 (EC 1.6.5.2) AND NAD(P)H-quinone oxidoreductase chain 5 (EC 1.6.5.2) AND NAD(P)H-quinone oxidoreductase chain J (EC 1.6.5.2) AND NAD(P)H-quinone oxidoreductase chain H (EC 1.6.5.2) AND NAD(P)H-quinone oxidoreductase chain I (EC 1.6.5.2)
0.5 O2 [inside] + 4 H+ [inside] + 2 Cytochrome c2+ [inside] <=> H2O [inside] + 4 H+ [outside] + 2 Cytochrome c3+ [inside] (rxn10043; conditional)
  requires: Cytochrome c oxidase polypeptide I (EC 1.9.3.1) AND Cytochrome c oxidase, subunit IV (EC 1.9.3.1) AND Cytochrome c oxidase polypeptide II (EC 1.9.3.1) AND Cytochrome c oxidase polypeptide III (EC 1.9.3.1)
0.5 O2 [inside] + 4 H+ [inside] + mql7 [inside] => H2O [inside] + 4 H+ [outside] + Menaquinone 7 [inside] (rxn10046; conditional)
  requires: AA3-600 quinol oxidase subunit I AND AA3-600 quinol oxidase subunit IIII AND AA3-600 quinol oxidase subunit II AND AA3-600 quinol oxidase subunit IV
DMSO + Menaquinol 8 <=> H2O + Methyl sulfide + Menaquinone 8 (rxn08354; conditional)
  requires: Anaerobic dimethyl sulfoxide reductase chain B (EC 1.8.99.-) AND Anaerobic dimethyl sulfoxide reductase chain C (EC 1.8.99.-) AND Anaerobic dimethyl sulfoxide reductase chain A (EC 1.8.99.-)
NADPH + H+ + Menaquinone 8 => NADP + Menaquinol 8 (rxn08978; conditional)
  requires: NAD(P)H-quinone oxidoreductase chain K (EC 1.6.5.2) AND NAD(P)H-quinone oxidoreductase subunit 3 (EC 1.6.5.2) AND NAD(P)H-quinone oxidoreductase chain 5 (EC 1.6.5.2) AND NAD(P)H-quinone oxidoreductase chain J (EC 1.6.5.2) AND NAD(P)H-quinone oxidoreductase chain H (EC 1.6.5.2) AND NAD(P)H-quinone oxidoreductase chain I (EC 1.6.5.2)
H+ + (CH3)3NO + Menaquinol 8 <=> H2O + (CH3)3N + Menaquinone 8 (rxn09313; conditional)
  requires: Anaerobic dimethyl sulfoxide reductase chain B (EC 1.8.99.-) AND Anaerobic dimethyl sulfoxide reductase chain C (EC 1.8.99.-) AND Anaerobic dimethyl sulfoxide reductase chain A (EC 1.8.99.-)
NADH [inside] + 3 H+ [inside] + Menaquinone 8 [inside] => NAD [inside] + 2 H+ [outside] + Menaquinol 8 [inside] (rxn10123; conditional)
  requires: (NADH-quinone oxidoreductase subunit 15 (EC 1.6.99.5) AND NADH-quinone oxidoreductase chain F 2 (EC 1.6.99.5)) OR NADH oxidase (EC 1.6.99.3) OR (NAD(P)H-quinone oxidoreductase chain K (EC 1.6.5.2) AND NAD(P)H-quinone oxidoreductase subunit 3 (EC 1.6.5.2) AND NAD(P)H-quinone oxidoreductase chain 5 (EC 1.6.5.2) AND NAD(P)H-quinone oxidoreductase chain J (EC 1.6.5.2) AND NAD(P)H-quinone oxidoreductase chain H (EC 1.6.5.2) AND NAD(P)H-quinone oxidoreductase chain I (EC 1.6.5.2))
DMSO + 2-Demethylmenaquinol 8 <=> H2O + Methyl sulfide + 2-Demethylmenaquinone 8 (rxn08356; conditional)
  requires: Anaerobic dimethyl sulfoxide reductase chain B (EC 1.8.99.-) AND Anaerobic dimethyl sulfoxide reductase chain C (EC 1.8.99.-) AND Anaerobic dimethyl sulfoxide reductase chain A (EC 1.8.99.-)
NADPH + H+ + 2-Demethylmenaquinone 8 => NADP + 2-Demethylmenaquinol 8 (rxn08979; conditional)
  requires: NAD(P)H-quinone oxidoreductase chain K (EC 1.6.5.2) AND NAD(P)H-quinone oxidoreductase subunit 3 (EC 1.6.5.2) AND NAD(P)H-quinone oxidoreductase chain 5 (EC 1.6.5.2) AND NAD(P)H-quinone oxidoreductase chain J (EC 1.6.5.2) AND NAD(P)H-quinone oxidoreductase chain H (EC 1.6.5.2) AND NAD(P)H-quinone oxidoreductase chain I (EC 1.6.5.2)
H+ + (CH3)3NO + 2-Demethylmenaquinol 8 <=> H2O + (CH3)3N + 2-Demethylmenaquinone 8 (rxn09315; conditional)
  requires: Anaerobic dimethyl sulfoxide reductase chain B (EC 1.8.99.-) AND Anaerobic dimethyl sulfoxide reductase chain C (EC 1.8.99.-) AND Anaerobic dimethyl sulfoxide reductase chain A (EC 1.8.99.-)
NADH [inside] + 3.8 H+ [inside] + 2-Demethylmenaquinone 8 [inside] <=> NAD [inside] + 2.8 H+ [outside] + 2-Demethylmenaquinol 8 [inside] (rxn10124; conditional)
  requires: (NADH-quinone oxidoreductase subunit 15 (EC 1.6.99.5) AND NADH-quinone oxidoreductase chain F 2 (EC 1.6.99.5)) OR NADH oxidase (EC 1.6.99.3) OR (NAD(P)H-quinone oxidoreductase chain K (EC 1.6.5.2) AND NAD(P)H-quinone oxidoreductase subunit 3 (EC 1.6.5.2) AND NAD(P)H-quinone oxidoreductase chain 5 (EC 1.6.5.2) AND NAD(P)H-quinone oxidoreductase chain J (EC 1.6.5.2) AND NAD(P)H-quinone oxidoreductase chain H (EC 1.6.5.2) AND NAD(P)H-quinone oxidoreductase chain I (EC 1.6.5.2))

The pathway above is Respiration.